Pathway figure: Novel targets for the treatment and palliation of gastrointestinal neuroendocrine tumors
Paper: Novel targets for the treatment and palliation of gastrointestinal neuroendocrine tumors. Scott N. Pinchot, et al. Curr Opin Investig Drugs. ;9(6):576-582. PMC2905744, F3
Possible Homo sapiens genes, matched automatically to the figure's text: PTEN, BAD, MTOR

Caption: PI3K is activated by binding of growth factors (GF) to a receptor tyrosine kinase (RTK) through direct interaction or adapter molecules. PIP2 is then phosphorylated by PI3K to form PIP3, which then engages Akt and PDK1 resulting in phosphorylation of Akt (either directly or by PDK1). Activated Akt then stimulates pathways involved in cell growth and protein synthesis (mTOR), activates pro-survival molecules (NF-κB), and inhibits pro-apoptotic molecules (FOXO, Bad, p53) thereby promoting cell survival and proliferation. PTEN negatively regulates PI3K-Akt signaling.
